Reaction: (+)-epi-isozizaene,reduced-ferredoxin:oxygen oxidoreductase (5-hydroxylating)
KEGG reaction R10072

Equation:
(+)-epi-Isozizaene + 4 Reduced [2Fe-2S] ferredoxin + 4 H+ + 2 Oxygen <=> Albaflavenone + 4 Oxidized [2Fe-2S] ferredoxin + 3 H2O

Compounds:
  H2O (C00001, H2O)
  Oxygen (C00007, O2)
  H+ (C00080, H)
  (+)-epi-Isozizaene (C16269, C15H24)
  Albaflavenone (C17954, C15H22O)
  Reduced [2Fe-2S] ferredoxin (C22150)
  Oxidized [2Fe-2S] ferredoxin (C22151)

Substrate-product pairs:
  (+)-epi-Isozizaene / Albaflavenone (RC01900)

Enzymes:
  epi-isozizaene 5-monooxygenase (EC 1.14.15.39)
  Transferred to (EC 1.14.13.106)

Orthologs:
  epi-isozizaene 5-monooxygenase / beta-farnesene synthase (CYP170A, K12645)

Comment:
  two-step reaction (see R08851+R08852, R08853+R08854)

Cross-references:
  RHEA: 32442
